# succinate:CoA ligase (IDP-forming)
KEGG reaction R00727

Equation:
ITP + Succinate + CoA <=> IDP + Orthophosphate + Succinyl-CoA

Compounds:
* Orthophosphate (C00009, H3PO4)
* CoA (C00010, C21H36N7O16P3S)
* Succinate (C00042, C4H6O4)
* ITP (C00081, C10H15N4O14P3)
* Succinyl-CoA (C00091, C25H40N7O19P3S)
* IDP (C00104, C10H14N4O11P2)

Substrate-product pairs:
* ITP / IDP (RC00002)
* CoA / Succinyl-CoA (RC00004)
* Succinate / Succinyl-CoA (RC00014)

Pathways:
* Citrate cycle (TCA cycle) (map00020)
* Metabolic pathways (map01100)
* Biosynthesis of secondary metabolites (map01110)
* Microbial metabolism in diverse environments (map01120)
* Carbon metabolism (map01200)

Modules:
* Citrate cycle (TCA cycle, Krebs cycle) (M00009)
* Citrate cycle, second carbon oxidation, 2-oxoglutarate => oxaloacetate (M00011)

Enzymes:
* succinate---CoA ligase (GDP-forming) (EC 6.2.1.4)

Orthologs:
* succinyl-CoA synthetase alpha subunit (LSC1, K01899): human SUCLG1; budding yeast LSC1; Arabidopsis AT5G08300, AT5G23250
* succinyl-CoA synthetase beta subunit (LSC2, K01900): human SUCLG2, SUCLA2; budding yeast LSC2; Arabidopsis AT2G20420
